tributyl phosphate
Xenopus laevis, Comparative Toxicogenomics Database, MeSH C009524

Interactions in context:
- tributyl phosphate inhibits the reaction [[6-fluorotestosterone co-treated with Norgestrel] binds to and results in increased activity of AR.L protein] (PMID 33049310)
- tributyl phosphate binds to and results in increased activity of ESR1.L protein (PMID 33049310)
